Organism: Homo sapiens

Complexes listed under this subunit:
- [this subunit] x2 [PDB; PDB:5gni, PDB:5c14]

Subunit: PECAM1